# PTH
Organism: Homo sapiens
Source: CellChatDB, pathway

Members (5):
PTH, PTH1R, PTH2, PTH2R, PTHLH